# hydroxylamine:NAD+ oxidoreductase
KEGG reaction R00023
Also called: NADH:hyponitrite oxidoreductase

Equation
2 Hydroxylamine + 2 NAD+ <=> Hyponitrite + 2 NADH + 2 H+

Compounds
  NAD+ (C00003, C21H28N7O14P2)
  NADH (C00004, C21H29N7O14P2)
  H+ (C00080, H)
  Hydroxylamine (C00192, NH3O)
  Hyponitrite (C01818, H2N2O2)

Substrate-product pairs
  NAD+ / NADH (RC00001)

Enzymes
  hyponitrite reductase (EC 1.7.1.5)

Cross-references
  RHEA: 19340
